Dexamethasone
Equus caballus, Comparative Toxicogenomics Database, MeSH D003907

Dexamethasone results in decreased expression of mRNA:
- NR0B2, NR4A1, NR5A1, NR5A2 (PMID 30801912)

Dexamethasone results in increased expression of mRNA:
- NFKBIA (PMID 30801912)
